MNXR130959: 3(or 17)beta-hydroxysteroid dehydrogenase

Reaction: 2 NADH (MNXM10) + 2-Hydroxycyclohexa-3,5-diene-1-one (MNXM163654) = trans-Cyclohexa-3,5-diene-1,2-diol (MNXM165190) + 2 NAD(+) (MNXM8)
Not balanced or not checked.
Compounds:
- NADH (MNXM10; chebi:57945), C21H27N7O14P2, charge -2, SMILES NC(=O)C1=CN([C@@H]2O[C@H](COP(=O)([O-])OP(=O)([O-])OC[C@H]3O[C@@H](N4C=NC5=C4N=CN=C5N)[C@H](O)[C@@H]3O)[C@@H](O)[C@H]2O)C=CC1
- 2-Hydroxycyclohexa-3,5-diene-1-one (MNXM163654; sabiorkM:25598), C6H6O2, charge 0, SMILES O=C1C=CC=CC1O
- trans-Cyclohexa-3,5-diene-1,2-diol (MNXM165190; sabiorkM:27253)
- NAD(+) (MNXM8; chebi:57540), C21H26N7O14P2, charge -1, SMILES NC(=O)C1=CC=C[N+]([C@@H]2O[C@H](COP(=O)([O-])OP(=O)([O-])OC[C@H]3O[C@@H](N4C=NC5=C4N=CN=C5N)[C@H](O)[C@@H]3O)[C@@H](O)[C@H]2O)=C1
EC numbers: 1.1.1.51 (3(or 17)beta-hydroxysteroid dehydrogenase)

The same reaction in each source database:
- SABIO-RK 11966: 2 NAD+ + trans-Cyclohexa-3,5-diene-1,2-diol = 2 NADH + 2 H+ + 2-Hydroxycyclohexa-3,5-diene-1-one
